# dTDP-L-mycarose:erythronolide-B 3-O-alpha-mycarosyltransferase
KEGG reaction R05530

Equation
Erythronolide B + dTDP-L-mycarose <=> 3-O-alpha-Mycarosylerythronolide B + dTDP

Compounds
- dTDP (C00363, C10H16N2O11P2)
- 3-O-alpha-Mycarosylerythronolide B (C06630, C28H50O10)
- Erythronolide B (C06635, C21H38O7)
- dTDP-L-mycarose (C11916, C17H28N2O14P2)

Substrate-product pairs
- dTDP / dTDP-L-mycarose (RC00005)
- 3-O-alpha-Mycarosylerythronolide B / Erythronolide B (RC00049)
- 3-O-alpha-Mycarosylerythronolide B / dTDP-L-mycarose (RC03284)

Pathways
- Biosynthesis of 12-, 14- and 16-membered macrolides (map00522)
- Metabolic pathways (map01100)
- Biosynthesis of secondary metabolites (map01110)

Modules
- Erythromycin biosynthesis, propanoyl-CoA + methylmalonyl-CoA => deoxyerythronolide B => erythromycin A/B (M00774)

Enzymes
- erythronolide mycarosyltransferase (EC 2.4.1.328)

Orthologs
- erythronolide mycarosyltransferase (eryBV, K14367)

Cross-references
- RHEA: 41579
